manganese dioxide
Rattus norvegicus, Comparative Toxicogenomics Database, MeSH C016552

Manganese dioxide results in decreased expression of protein:
- Ache (PMID 23702825)

Manganese dioxide results in increased activity of protein:
- Gpt (PMID 23702825)

Effects on cell and tissue processes:
- manganese dioxide affects adult behavior (PMID 23702825)
- manganese dioxide results in decreased cell population proliferation, in Pulmonary Alveoli, Macrophages (PMID 27693498)
- manganese dioxide results in increased cellular response to DNA damage stimulus, in Leukocytes (PMID 23702825)
- manganese dioxide results in increased inflammatory response, in Liver (PMID 23702825)
- manganese dioxide results in increased inflammatory response, in Brain (PMID 23702825)
- manganese dioxide results in increased lactate dehydrogenase activity, in Liver (PMID 23702825)
- manganese dioxide results in increased lactate dehydrogenase activity, in Serum (PMID 23702825)
- manganese dioxide results in increased lactate dehydrogenase activity, in Kidney (PMID 23702825)
- manganese dioxide results in decreased L-aspartate:2-oxoglutarate aminotransferase activity, in Kidney (PMID 23702825)
- manganese dioxide results in increased L-aspartate:2-oxoglutarate aminotransferase activity, in Liver (PMID 23702825)
- manganese dioxide results in increased L-aspartate:2-oxoglutarate aminotransferase activity, in Serum (PMID 23702825)
- manganese dioxide results in increased micronucleus organization, in Bone Marrow (PMID 23702825)
- manganese dioxide results in increased necrotic cell death, in Kidney Tubules, Proximal (PMID 23702825)
- manganese dioxide results in increased necrotic cell death, in Liver (PMID 23702825)
- manganese dioxide results in increased neutrophil migration, in Lung (PMID 27693498)
